BCL6 (B-cell CLL/lymphoma 6)
Signalling relations curated in SPIKE. Organism: Homo sapiens.

- Upstream: TP53 activates (+) BCL6 by transcription regulation [Margalit 2005, PMID 16249378]
- Upstream: PIN1 activates (+) BCL6 [Phan 2007, PMID 17828269]
- Upstream: EP300 inhibits (-) BCL6 by acetylation [Phan 2007, PMID 17828269]
- Upstream: MAPK1 inhibits (-) BCL6 by phosphorylation [Niu 1998, PMID 9649500]
- Upstream: MIR127 inhibits (-) BCL6 [Saito 2006, PMID 16766263]
- Upstream: FOXO3 activates (+) BCL6 by transcription regulation [Fernandez de Mattos 2004, PMID 15509806]
- Upstream: SPI1 regulates (effect not stated) BCL6 by transcription regulation [Torlakovic 2005, PMID 15892171]
- Downstream: BCL6 inhibits (-) TP53 by transcription regulation [Phan 2004, PMID 15577913]
- Downstream: BCL6 inhibits (-) ZBTB17 by physical interaction [Phan 2007, PMID 17828269]
- Downstream: BCL6 inhibits (-) ATR by transcription regulation [Ranuncolo 2007, PMID 17558410]
- Interacts with: MAPK8IP3 (Y2H) [PMID 17145710]; KDM2A (Y2H) [PMID 17145710]; ZMYND8 (Y2H) [PMID 16147992, 17145710]; KIF13B (Y2H) [PMID 17145710]; DNAH9 (Y2H) [PMID 17145710]; HDAC7 (IP) [PMID 12590135]; WNT16 (Y2H) [PMID 17145710]; HSF4 (Y2H) [PMID 17145710]; ATF7 (Y2H) [PMID 17145710]; WDR35 (Y2H) [PMID 17145710]; SENP7 (Y2H) [PMID 17145710]; ARNT2 (Y2H) [PMID 17145710]; BCL11A (Y2H) [PMID 17145710]; PPARGC1A (Y2H) [PMID 17145710]; YY1 (Y2H) [PMID 17145710]; NKRF (Y2H) [PMID 17145710]; UTP6 (Y2H) [PMID 17145710]; ZBTB16 [PMID 11175338]; PARP12 (Y2H) [PMID 17145710]; EIF4ENIF1 (Y2H) [PMID 17145710]; OSBPL1A (Y2H) [PMID 17145710]; TBL1XR1 (Y2H) [PMID 17145710]; EHMT1 (Y2H) [PMID 17145710]; PLPP3 (Y2H) [PMID 17145710]; OLA1 (Y2H) [PMID 17145710]
- Interacts with: IDI2 (Y2H) [PMID 17145710]; TNFRSF8 (Y2H) [PMID 17145710]; MTMR6 (Y2H) [PMID 17145710]; PCDH9 (Y2H) [PMID 17145710]; LPAR4 (Y2H) [PMID 17145710]; ARHGAP35 (Y2H) [PMID 17145710]; TRIB3 (Y2H) [PMID 17145710]; SIN3A (Y2H) [PMID 17145710]; HDAC5 (Y2H) [PMID 17145710]; CSMD1 (Y2H) [PMID 17145710]; SMO (Y2H) [PMID 17145710]; SPI1 [PMID 19564417]; MED23 (Y2H) [PMID 17145710]; EIF2AK3 (Y2H) [PMID 17145710]; SPTLC2 (Y2H) [PMID 17145710]; WNK4 (Y2H) [PMID 17145710]; NCOR1 (IP) [PMID 16713569]; NCOR2 (Y2H) [PMID 17145710]; HDAC9 (Y2H) [PMID 12590135, 17145710]; HDAC4 (Y2H) [PMID 16147992, 17145710]; LPAR2 (Y2H) [PMID 17145710]; POU2F3 (Y2H) [PMID 17145710]; PANX3 (Y2H) [PMID 17145710]; BCOR (IP) [PMID 16713569]; ARID1A (Y2H) [PMID 17145710]
- Interacts with: HNF1A (Y2H) [PMID 17145710]; LSM1 (Y2H) [PMID 17145710]; SPEN (Y2H) [PMID 17145710]; DROSHA (Y2H) [PMID 17145710]; TRAF3IP3 (Y2H) [PMID 17145710]; ELF1 (Y2H) [PMID 17145710]; ZNF443 (Y2H) [PMID 17145710]; EBF1 (Y2H) [PMID 17145710]; E2F3 (Y2H) [PMID 17145710]; ERCC5 (Y2H) [PMID 17145710]; EPHB6 (Y2H) [PMID 17145710]